T cell leukemia
Homo sapiens, PhosphoSitePlus disease-associated sites

Proteins with other changes (1):
- TP53 (tumor protein p53): S37-p mutation of site; PMID 11042698
